The Putative Transporter Auxiliary Factor AuxB (AuxB) Family (TC 9.B.415)

Transporter Classification Database family. Class 9: Incompletely Characterized Transport Systems; subclass 9.B: Putative transport proteins. 6 transport systems.

9.B.415.1.1  Putative auxiliary subunit, AuxB, of 339 aas and 3 or 4 TMSs. AuxB may be a subunit of a transporter that confers sensitivity to beta-lactams. It shows the same mutant phenotype as AuxA (9.B.144.1.1) (Mikkelsen et al. 2021).
  Example: AuxB of Staphylococcus aureus
  Protein: ABD22307.1 - conserved hypothetical protein - Staphylococcus aureus subsp. aureus USA300_FPR3757 - 4 TMS

9.B.415.1.2  DUF4064 domain-containing protein of 152 aas and 3 or 4 TMSs in a 1 + 2 or 3 arrangement.
  Example: DUF4064 protein of Gemella bergeri
  Protein: WP_021753393.1 - DUF4064 domain-containing protein - Gemella bergeri - 3 TMS

9.B.415.1.3  Uncharacterized DUF4064 domain-containing protein of 283 aas and 3 N-terminal TMSs in a 1 + 2 arrangement.
  Example: UP of Jeotgalicoccus saudimassiliensis
  Protein: WP_035807909.1 - DUF4064 domain-containing protein - Jeotgalicoccus saudimassiliensis - 3 TMS

9.B.415.2.1  Uncharacterized protein of 396 aas and 3 N-terminal TMSs in a 1 + 2 TMS arrangement. This protein may function with TC# 9.B.414.1.4.
  Example: UP of Staphylococcus haemolyticus
  Protein: PNH24264.1 - hypothetical protein CVS44_00905 - Staphylococcus haemolyticus - 3 TMS

9.B.415.2.2  Uncharacterized DUF4064 domain-containing protein with 3 N-terminal TMSs in a 1 + 2 TMS arrangement.
  Example: UP of Staphylococcus capitis
  Protein: WP_107360976.1 - DUF4064 domain-containing protein - Staphylococcus capitis - 3 TMS

9.B.415.2.3  Uncharacterized DUF4064 domain-containing protein of 271 aas and 3 or 4 TMSs in a 1 + 2 or 3 TMS arrangement.
  Example: UP of Staphylococcus agnetis
  Protein: WP_085622568.1 - DUF4064 domain-containing protein - Staphylococcus agnetis - 3 TMS